BATF: innate immunity interactions
Curated in InnateDB. Organism: Homo sapiens.

- BATF interacts with IFI35 (physical association). two hybrid, PMID 8954125; pull down, PMID 8954125
- BATF interacts with JUNB (physical association). two hybrid, PMID 8954125
- GATA3 interacts with BATF (physical association; BATF dna). chromatin immunoprecipitation assay, T-helper 1 cell, peripheral blood, PMID 23232398
- TBX21 interacts with BATF (physical association; BATF dna). chromatin immunoprecipitation assay, T-helper 1 cell, peripheral blood, PMID 23232398